MAP3K6
Type: protein
Organism: Homo sapiens
Identifier: O95382
Protein name: Mitogen-activated protein kinase kinase kinase 6

Targets:
1. MAP3K6 up-regulates the activity of MAP3K5 by phosphorylation at Thr838. PMID 17210579
2. MAP3K6 stabilizes MAP3K5 by phosphorylation at Thr838. PMID 17210579
3. MAP3K6 up-regulates the activity of MAP3K6 by phosphorylation at Thr806. PMID 17210579
4. MAP3K6 up-regulates the activity of MAPK14 by phosphorylation at Thr180, Tyr182. PMID 8622669